Kif1ba-Dlg4-Dlg1-Magi2 complex
Rattus norvegicus, CORUM

The results demonstrated that KIF1B-alpha , unlike the dendrite-specific KIF17, is widely distributed in both dendrites and axons along with SAP97 and S-SCAM, and biochemically associates with SAP97 and S-SCAM. The authors suggest that the PSD-95 family proteins and S-SCAM have a novel function as KIF1B-alpha receptors, linking KIF1B-alpha to its specific cargos, and are involved in peripheral neuropathies.

Synonyms: KIF1B-alpha-PSD95-SAP97-SsCAM complex
Functions: intracellular protein transport; protein targeting; protein transport; cytoskeleton-dependent intracellular transport; response to stimulus
Disease: KIF1B is involved in Charcot-Marie-Tooth disease type 2A (CMT2A).
Cell line: brain, hippocampal neurons
Purification: anti bait coimmunoprecipitation
Reference: PMID 12097473

Subunits (4):
- Dlg1 (discs large MAGUK scaffold protein 1): Disks large homolog 1
- Dlg4 (discs large MAGUK scaffold protein 4): Disks large homolog 4
- Kif1b (kinesin family member 1B): Kinesin-like protein KIF1B
- Magi2 (membrane associated guanylate kinase, WW and PDZ domain containing 2): Membrane-associated guanylate kinase, WW and PDZ domain-containing protein 2
